Pathway figure: Schematic illustration of transepithelial transport of insulin from DNPs to overcome multiple barriers of the intestinal epithelium by exploiting the bile acid pathway
Paper: Emerging transporter-targeted nanoparticulate drug delivery systems. Hongyan Su, et al. Acta Pharm Sin B. 2019 Jan;9(1):49-58. PMC6361857, F2
Automatic matches of the figure's words to Homo sapiens gene names (unchecked): PTPN5, FABP6, SLC10A2

Caption: Schematic illustration of transepithelial transport of insulin from DNPs to overcome multiple barriers of the intestinal epithelium by exploiting the bile acid pathway. Reprinted with the permission from Ref. . Copyright © 2017 Elsevier Ltd. DNPs, deoxycholic acid-modified nanoparticles; ASBT, apical sodium-dependent bile acid transporter.
